Metabolic pathway map of detected metabolites
Exploring the impact of calcium phosphate biomaterials on cellular metabolism. Jingzhi Fan, et al. Heliyon. 2024 Nov 30;10(22). PMC11609662, F8

The metabolic pathway map of detected metabolites. Metabolites were marked as up/down regulated or non-significant changes by color code. The covered pathways include glycolysis, the pentose phosphate pathway, nucleotide synthesis, the TCA cycle, carnitine biosynthesis, and the urea cycle

Candidate Homo sapiens genes, from OCR of the figure and alias matching: OMP, FAS, ACY1
